MNXR182761: TrnRxn_cpd30683

Reaction: L-Malic acid disodium salt monohydrate (MNXM527787) [side 1] = L-Malic acid disodium salt monohydrate (MNXM527787) [side 2]
Mass and charge balanced. Transport between compartments.
Compounds:
- L-Malic acid disodium salt monohydrate (MNXM527787; seedM:cpd30683)

The same reaction in each source database:
- ModelSEED rxn39154 (TrnRxn_cpd30683): L-Malic acid disodium salt monohydrate [inside] = L-Malic acid disodium salt monohydrate [outside]
